Reaction: 2-Methyl-6-solanyl-1,4-benzoquinol + NADH + S-adenosyl-L-homocysteine + CO2 = 3-Nonaprenyl-4-hydroxybenzoate + S-adenosyl-L-methionine + NAD(+) + H2O
Not balanced or not checked.
Compounds:
- 2-Methyl-6-solanyl-1,4-benzoquinol (MNXM1091711; biggM:2m6sbenzq)
- NADH (MNXM10; chebi:57945), C21H27N7O14P2, charge -2, SMILES NC(=O)C1=CN([C@@H]2O[C@H](COP(=O)([O-])OP(=O)([O-])OC[C@H]3O[C@@H](N4C=NC5=C4N=CN=C5N)[C@H](O)[C@@H]3O)[C@@H](O)[C@H]2O)C=CC1
- S-adenosyl-L-homocysteine (MNXM1102167; chebi:57856), C14H20N6O5S, charge 0, SMILES NC1=NC=NC2=C1N=CN2[C@@H]1O[C@H](CSCC[C@H]([NH3+])C(=O)[O-])[C@@H](O)[C@H]1O
- CO2 (MNXM13; chebi:16526), CO2, charge 0, SMILES O=C=O
- 3-Nonaprenyl-4-hydroxybenzoate (MNXM1091859; biggM:3nphb)
- S-adenosyl-L-methionine (MNXM1363767; chebi:59789), C15H23N6O5S, charge 1, SMILES C[S+](CC[C@H]([NH3+])C(=O)[O-])C[C@H]1O[C@@H](N2C=NC3=C2N=CN=C3N)[C@H](O)[C@@H]1O
- NAD(+) (MNXM8; chebi:57540), C21H26N7O14P2, charge -1, SMILES NC(=O)C1=CC=C[N+]([C@@H]2O[C@H](COP(=O)([O-])OP(=O)([O-])OC[C@H]3O[C@@H](N4C=NC5=C4N=CN=C5N)[C@H](O)[C@@H]3O)[C@@H](O)[C@H]2O)=C1
- H2O (WATER; mnx:WATER), H2O, charge 0, SMILES [H]O[H]

The same reaction in each source database:
- BiGG: S-Adenosyl-L-homocysteine + CO2 CO2 + H+ + Nicotinamide adenine dinucleotide - reduced + 2-Methyl-6-solanyl-1,4-benzoquinol = S-Adenosyl-L-methionine + H2O H2O + Nicotinamide adenine dinucleotide + 3-Nonaprenyl-4-hydroxybenzoate

Names: Nonaprenyl-hydroxybenzoate decarboxylase

Source identifiers: BiGG NPHBDC
MetaNetX MNXR159796
